A KEGG ortholog group

Reactions catalysed:
CDP-diacylglycerol + L-Serine <=> CMP + Phosphatidylserine (R01800)

Pathways:
Glycine, serine and threonine metabolism (map00260)
Glycerophospholipid metabolism (map00564)
Metabolic pathways (map01100)
Biosynthesis of secondary metabolites (map01110)

Modules:
Phosphatidylethanolamine (PE) biosynthesis, PA => PS => PE (M00093)

Functional classification:
Enzymes > 2. Transferases > 2.7  Transferring phosphorus-containing groups > 2.7.8  Transferases for other substituted phosphate groups > 2.7.8.8  this ortholog

The ortholog described above: CDP-diacylglycerol---serine O-phosphatidyltransferase
KEGG ortholog K17103
Symbol: CHO1, pssA
EC: 2.7.8.8

Genes in model organisms:
Saccharomyces cerevisiae (budding yeast): CHO1
Bacillus subtilis subsp. subtilis 168: pssA
Schizosaccharomyces pombe (fission yeast): pps1
Mycobacterium tuberculosis H37Rv: pssA
Pseudomonas aeruginosa PAO1: pssA

Cross-references:
COG: COG1183
GO: 0003882

References:
Choi HS and Carman GM. Respiratory deficiency mediates the regulation of CHO1-encoded phosphatidylserine synthase by mRNA stability in Saccharomyces cerevisiae. J Biol Chem 282:31217-27 (2007) doi:10.1074/jbc.M705098200
Okada M et al. Cloning, sequencing, and expression in Escherichia coli of the Bacillus subtilis gene for phosphatidylserine synthase. J Bacteriol 176:7456-61 (1994) PMID:8002567
